IscR regulon
Oceanobacter sp. RED65, RegPrecise 3

Biological process: Iron-sulfur cluster biogenesis
Effector: Iron-sulfur cluster redox state
Regulator family: Rrf2
Regulator locus tag: RED65_06117
Regulog: IscR - Oceanospirillales/Alteromonadales
Regulator type: Transcription factor
Regulation mode: activator (repressor)
Size: 10 genes in 3 operons
Method: comparative genomics reconstruction; positions are relative to the first gene's start codon

Regulated operons:
Operon erpA
  Site: TTAGTTGACTAGAATACTCGGGTTT at -70 (score 5.7)
  erpA (RED65_11832): ErpA, essential respiratory protein A / probable iron binding protein from the HesB_IscA_SufA family
Operon nfuA
  Site: ATACCCGAGTAAAAAACTAGGGATT at -78 (score 5.3)
  nfuA (RED65_07139): NfuA Fe-S protein maturation
Operon iscR-iscS-sufB-sufC-sufD-sufS-sufA-sufT
  Site: AAAGTTGACTAAAATACTCGGGTTT at -74 (score 6.2)
  iscR (RED65_06117): Iron-sulfur cluster regulator IscR
  iscS (RED65_06112): Cysteine desulfurase (EC 2.8.1.7), IscS subfamily
  sufB (RED65_06107): Iron-sulfur cluster assembly protein SufB
  sufC (RED65_06102): Iron-sulfur cluster assembly ATPase protein SufC
  sufD (RED65_06097): Iron-sulfur cluster assembly protein SufD
  sufS (RED65_06092): Cysteine desulfurase (EC 2.8.1.7), SufS subfamily
  sufA (RED65_06087): Iron binding protein SufA for iron-sulfur cluster assembly
  sufT (RED65_06082): Iron sulfur cluster assembly protein SufT
